iAM_Pb448: genome-scale metabolic model of Plasmodium berghei
A model in the BiGG Models knowledgebase.

The model has 1067 reactions, 903 metabolites and 448 genes. Metabolites by compartment: cytosol 525, chloroplast 109, extracellular space 107, mitochondria 82, golgi apparatus 45, endoplasmic reticulum 26, lysosome 9.
The model file names no subsystems; reactions are grouped by the subsystem or pathway that their identifiers have in BiGG, VMH, KEGG or MetaCyc, so a group may be only a fragment of its pathway.

Subsystems (reactions, genes):
- Reactions with no subsystem: 300, 156
- Transport: 117, 34
- Transport, extracellular: 97, 21
- Extracellular exchange: 92, 0
- Nucleotide Salvage Pathway: 52, 34
- Cofactor and Prosthetic Group Biosynthesis: 52, 38
- Fatty acid biosynthesis: 31, 9
- Transport, Mitochondrial: 23, 9
- Glycolysis / Gluconeogenesis: 18, 23
- Transport, chloroplast: 17, 2
- Arginine and proline metabolism: 14, 7
- Purine and Pyrimidine Biosynthesis: 14, 14
- Tyrosine, Tryptophan, and Phenylalanine Metabolism: 10, 4
- Alternate Carbon Metabolism: 10, 8
- Glycerophospholipid metabolism: 10, 7
- Citric Acid Cycle: 9, 15
- Folate Metabolism: 9, 7
- Oxidative Phosphorylation: 9, 29
- Pentose phosphate pathway: 9, 6
- Intracellular demand: 9, 0
- Porphyrin and chlorophyll metabolism: 8, 5
- Valine, leucine, and isoleucine metabolism: 7, 6
- Fatty acid activation: 7, 6
- Biosynthesis of steroids: 6, 5
- Glutamate metabolism: 6, 7
- Inositol phosphate metabolism: 6, 7
- Transport, mitochondria: 5, 2
- Nucleotides: 4, 6
- Methylglyoxal Metabolism: 4, 5
- Cell Envelope Biosynthesis: 4, 4
- Anaplerotic Reactions: 4, 6
- Cysteine Metabolism: 4, 4
- Methionine Metabolism: 3, 3
- Fatty Acid Metabolism: 3, 9
- Glycine and Serine Metabolism: 3, 7
- Transport, Lysosomal: 3, 12
- Transport, Golgi Apparatus: 3, 0
- NAD Metabolism: 3, 2
- Heme Biosynthesis: 3, 1
- Vitamin B6 metabolism: 3, 2
- Selenoamino acid metabolism: 3, 1
- Fructose and mannose metabolism: 3, 3
- Aminosugars metabolism: 2, 1
- TCA cycle: 2, 1
- Pyruvate metabolism: 2, 1
- Transport, Golgi: 2, 0
- Glycine, serine and threonine metabolism: 2, 3
- Histidine metabolism: 2, 3
- Lysine metabolism: 2, 0
- Urea cycle/amino group metabolism: 2, 2
- Alanine and Aspartate Metabolism: 2, 2
- Valine, leucine and isoleucine degradation: 2, 2
- Glutathione metabolism: 2, 5
- Biomass and maintenance functions: 2, 1
- Terpenoid backbone biosynthesis: 2, 1
- Tetrahydrobiopterin: 2, 1
- Thiamine metabolism: 2, 2
- Intracellular source/sink: 2, 0
- Aminosugar metabolism: 2, 2
- Sphingolipid metabolism: 2, 2
- ROS Detoxification: 2, 2
- Fatty acid elongation: 2, 3
- Membrane Lipid Metabolism: 2, 4
- Riboflavin metabolism: 1, 1
- Transport, cytosol: 1, 0
- Amino acid metabolism: Cysteine and Methionine metabolism: 1, 2
- Butanoate metabolism: 1, 1
- Biosynthesis of steroids: Terpenoid backbone synthesis: 1, 1
- Amino acid metabolism: Proline and Arginine metabolism: 1, 1
- Glycolysis / Gluconeogenesis;Carbon fixation: 1, 2
- Tryptophan metabolism: 1, 1
- Transport, fatty acids: 1, 0
- Fatty acid synthesis: 1, 6
- Protein synthesis: 1, 0
- Murein Recycling: 1, 0
- Fatty Acid Degradation: 1, 6
- Cholesterol metabolism: 1, 1
- N-Glycan biosynthesis: 1, 1
- Glutamate metabolism;Nitrogen metabolism;Arginine and proline metabolism: 1, 2
- Ubiquinone and other terpenoid-quinone biosynthesis: 1, 1
- Teichoic acid biosynthesis: 1, 1
- Transport, Endoplasmic Reticular: 1, 0
- Threonine and Lysine Metabolism: 1, 2
- PHB byosynthesis: 1, 1
- Glycolysis/Gluconeogenesis/Entner-Doudoroff pathway: 1, 1
- TCA cycle;Oxidative phosphorylation: 1, 3
- Cofactor and Prosthetic Group Metabolism: 1, 6
- Transport of unknown mechanism: 1, 0
- Amino acid metabolism: Lysine degradation: 1, 1
- Biotin metabolism: 1, 3
- Propanoate metabolism: 1, 1

Biomass reaction Biomass: 0.0001 Pentaglutamyl folate (THF) [cytosol] + 0.209 L-Alanine [cytosol] + 0.194 L-Arginine [cytosol] + 0.287 L-Asparagine [cytosol] + 0.217 L-Aspartate [cytosol] + 32.369 ATP [cytosol] + 0.01 Cardiolipin(plasmodium) [mitochondria] + 0.0001 Coenzyme A [cytosol] + 0.071 CTP [cytosol] + 0.073 L-Cysteine [cytosol] + 0.015 DATP [cytosol] + 0.011 DCTP [cytosol] + 0.011 DGTP [cytosol] + 0.015 DTTP [cytosol] + 0.0001 Flavin adenine dinucleotide oxidized [cytosol] + 0.0001 GDP-L-fucose [cytosol] + 0.0001 GDP-D-mannose [cytosol] + 0.13 L-Glutamine [cytosol] + 0.306 L-Glutamate [cytosol] + 0.262 Glycine [cytosol] + 0.0001 Reduced glutathione [cytosol] + 0.085 GTP [cytosol] + 32.369 H2O [cytosol] + 0.108 L-Histidine [cytosol] + 0.222 L-Isoleucine [cytosol] + 0.326 L-Leucine [cytosol] + 0.0001 Lipoate (protein bound) [mitochondria] + 0.358 L-Lysine [cytosol] + 0.133 Mannosyl,phosphoethanolaminyl,trimannosyl-glucosaminyl-acylphosphatidyl inositol(plasmodium,C18:0,C18:1,C16:0) [endoplasmic reticulum] + 0.08 L-Methionine [cytosol] + 0.0001 Nicotinamide adenine dinucleotide [cytosol] + 0.0001 Nicotinamide adenine dinucleotide phosphate [cytosol] + 0.000572 Phosphatidyl inositol(plasmodium,C16:0,C16:0) [cytosol] + 0.000572 Phosphatidyl inositol(plasmodium,C16:0,C18:0) [cytosol] + 0.000572 Phosphatidyl inositol(plasmodium,C16:0,C18:1) [cytosol] + 0.000772 Phosphatidyl inositol(plasmodium,C18:0,C18:0) [cytosol] + 0.000772 Phosphatidyl inositol(plasmodium,C18:0,C18:1) [cytosol] + 0.001741 Phosphatidyl inositol(plasmodium,C18:1,C18:1) [cytosol] + 0.010863 Phosphatidyl choline(plasmodium,C16:0,C16:0) [cytosol] + 0.010863 Phosphatidyl choline(plasmodium,C16:0,C18:0) [cytosol] + 0.010863 Phosphatidyl choline(plasmodium,C16:0,C18:1) [cytosol] + 0.010863 Phosphatidyl choline(plasmodium,C16:0,C18:2) [cytosol] + 0.010863 Phosphatidyl choline(plasmodium,C16:0,C20:4) [cytosol] + 0.017954 Phosphatidyl choline(plasmodium,C18:1,C18:1) [cytosol] + 0.017954 Phosphatidyl choline(plasmodium,C18:1,C18:2) [cytosol] + 0.015775 Phosphatidyl choline(plasmodium,C18:2,C18:2) [cytosol] + 0.006724 Phosphatidyl ethanolamine(plasmodium,C16:0,C16:0) [cytosol] + 0.006724 Phosphatidyl ethanolamine(plasmodium,C16:0,C18:1) [cytosol] + 0.006724 Phosphatidyl ethanolamine(plasmodium,C16:0,C18:2) [cytosol] + 0.007206 Phosphatidyl ethanolamine(plasmodium,C18:1,C18:1) [cytosol] + 0.007206 Phosphatidyl ethanolamine(plasmodium,C18:1,C18:2) [cytosol] + 0.008869 Phosphatidyl ethanolamine(plasmodium,C18:2,C18:2) [cytosol] + 0.006549 Phosphatidyl ethanolamine(plasmodium,C20:4,C20:4) [cytosol] + 0.169 L-Phenylalanine [cytosol] + 0.0001 Protoheme [cytosol] + 0.143 L-Proline [cytosol] + 0.001543 Phosphatidyl serine(plasmodium,C18:0,C18:1) [cytosol] + 0.001543 Phosphatidyl serine(plasmodium,C18:0,C20:4) [cytosol] + 0.001231 Phosphatidyl serine(plasmodium,C18:1,C18:1) [cytosol] + 0.001231 Phosphatidyl serine(plasmodium,C18:1,C20:4) [cytosol] + 0.001451 Phosphatidyl serine(plasmodium,C20:4,C20:4) [cytosol] + 0.044 Putrescine [cytosol] + 0.0001 Pyridoxal 5'-phosphate [cytosol] + 0.0001 Ubiquinol-8 [mitochondria] + 0.32 L-Serine [cytosol] + 0.00463 N-(hexadecanoyl)-sphing-4-enine-1-phosphocholine [golgi apparatus] + 0.0032 N-(octadecanoyl)-sphing-4-enine-1-phosphocholine [golgi apparatus] + 0.003171 N-(tetracosanoyl)-sphing-4-enine-1-phosphocholine [golgi apparatus] + 0.027 Spermidine [cytosol] + 4e-05 1-hexadecanoyl-2,3-dioctadecanoyl-sn-glycerol [cytosol] + 1.4e-05 1,2-dioctadecanoyl-3-(9Z-octadecenoyl)-sn-glycerol [cytosol] + 1.4e-05 Triacylglycerol(18:0/18:1(9Z)/16:0) or 1-palmitoyl-2-stearoyl-3-oleoyl-glycerol [cytosol] + 3.2e-05 1-(9Z-octadecenoyl)-2,3-di-(9Z,12Z-octadecadienoyl)-sn-glycerol [cytosol] + 0.0001 Thiamine diphosphate [cytosol] + 0.171 L-Threonine [cytosol] + 0.025 L-Tryptophan [cytosol] + 0.159 L-Tyrosine [cytosol] + 0.072 UTP [cytosol] + 0.208 L-Valine [cytosol] => 32.369 ADP [cytosol] + 32.369 H+ [cytosol] + 32.369 Phosphate [cytosol]